RHEA:78739: (3S)-hydroxyoctadecanoyl-CoA + NAD(+) = 3-oxooctadecanoyl-CoA + NADH + H(+)

Participants:
- (3S)-hydroxyoctadecanoyl-CoA [(3S)-3-hydroxyoctadecanoyl-CoA(4−)]: CHEBI:87561; formula C39H66N7O18P3S, charge -4; SMILES CCCCCCCCCCCCCCC[C@H](O)CC(=O)SCCNC(=O)CCNC(=O)[C@H](O)C(C)(C)COP(=O)([O-])OP(=O)([O-])OC[C@H]1O[C@@H](n2cnc3c(N)ncnc32)[C@H](O)[C@@H]1OP(=O)([O-])[O-]
- NAD(+) [NAD(1−)]: CHEBI:57540; formula C21H26N7O14P2, charge -1; SMILES NC(=O)c1ccc[n+]([C@@H]2O[C@H](COP(=O)([O-])OP(=O)([O-])OC[C@H]3O[C@@H](n4cnc5c(N)ncnc54)[C@H](O)[C@@H]3O)[C@@H](O)[C@H]2O)c1
- 3-oxooctadecanoyl-CoA [3-oxooctadecanoyl-CoA(4−)]: CHEBI:71407; formula C39H64N7O18P3S, charge -4; SMILES CCCCCCCCCCCCCCCC(=O)CC(=O)SCCNC(=O)CCNC(=O)[C@H](O)C(C)(C)COP(=O)([O-])OP(=O)([O-])OC[C@H]1O[C@@H](n2cnc3c(N)ncnc32)[C@H](O)[C@@H]1OP(=O)([O-])[O-]
- NADH [NADH(2−)]: CHEBI:57945; formula C21H27N7O14P2, charge -2; SMILES NC(=O)C1=CN([C@@H]2O[C@H](COP(=O)([O-])OP(=O)([O-])OC[C@H]3O[C@@H](n4cnc5c(N)ncnc54)[C@H](O)[C@@H]3O)[C@@H](O)[C@H]2O)C=CC1
- H(+) [hydron]: CHEBI:15378; formula H, charge 1; SMILES [H+]
Reaction SMILES (left to right): CCCCCCCCCCCCCCC[C@H](O)CC(=O)SCCNC(=O)CCNC(=O)[C@H](O)C(C)(C)COP(=O)([O-])OP(=O)([O-])OC[C@H]1O[C@@H](N2C=NC3=C2N=CN=C3N)[C@H](O)[C@@H]1OP(=O)([O-])[O-].NC(=O)C1=CC=C[N+]([C@@H]2O[C@H](COP(=O)([O-])OP(=O)([O-])OC[C@H]3O[C@@H](N4C=NC5=C4N=CN=C5N)[C@H](O)[C@@H]3O)[C@@H](O)[C@H]2O)=C1>>CCCCCCCCCCCCCCCC(=O)CC(=O)SCCNC(=O)CCNC(=O)[C@H](O)C(C)(C)COP(=O)([O-])OP(=O)([O-])OC[C@H]1O[C@@H](N2C=NC3=C2N=CN=C3N)[C@H](O)[C@@H]1OP(=O)([O-])[O-].NC(=O)C1=CN([C@@H]2O[C@H](COP(=O)([O-])OP(=O)([O-])OC[C@H]3O[C@@H](N4C=NC5=C4N=CN=C5N)[C@H](O)[C@@H]3O)[C@@H](O)[C@H]2O)C=CC1.[H+]
Status: approved, chemically balanced.
Gene Ontology function: GO:0016509 long-chain (3S)-3-hydroxyacyl-CoA dehydrogenase (NAD+) activity
Specific form of: a long-chain (3S)-3-hydroxy fatty acyl-CoA + NAD(+) = a long-chain 3-oxo-fatty acyl-CoA + NADH + H(+) (RHEA:52656)

Enzymes curated in Swiss-Prot (4 proteins, 4 organisms):
- Homo sapiens (Human): HADHA, Trifunctional enzyme subunit alpha, mitochondrial (P40939; physiological direction left-to-right; curator inference; PMID:8163672, PMID:8651282)
- Mus musculus (Mouse): Hadha, Trifunctional enzyme subunit alpha, mitochondrial (Q8BMS1; physiological direction left-to-right; by similarity)
- Rattus norvegicus (Rat): Hadha, Trifunctional enzyme subunit alpha, mitochondrial (Q64428; physiological direction left-to-right; by similarity)
- Sus scrofa (Pig): HADHA, Trifunctional enzyme subunit alpha, mitochondrial (Q29554; physiological direction left-to-right; by similarity)
